GDP-L-colitose biosynthesis in Yersinia pseudotuberculosis

Class: Nucleotide-sugar metabolism

Member: GDP-L-colitose synthase, gene colC, UniProt G4WJD3, EC 1.1.1.356
  GDP-beta-L-colitose + NAD(+) = GDP-4-dehydro-3,6-dideoxy-alpha-D-mannose + NADH + H(+) [RHEA:36567] PMID:15610039
  GDP-beta-L-colitose + NADP(+) = GDP-4-dehydro-3,6-dideoxy-alpha-D-mannose + NADPH + H(+) [RHEA:36563] PMID:15610039
  Evidence for the pathway: curator inference (PMID:15610039)
Member: GDP-4-keto-6-deoxy-D-mannose 3-dehydratase, gene colD, UniProt G4WJD4, EC 4.2.1.168
  GDP-4-dehydro-alpha-D-rhamnose + L-glutamate = GDP-4-dehydro-3,6-dideoxy-alpha-D-mannose + 2-oxoglutarate + NH4(+) [RHEA:49488] PMID:15610039
  Cofactors: pyridoxal 5'-phosphate
  Location: Cell membrane; Single-pass membrane protein
  Evidence for the pathway: curator inference (PMID:15610039)
